Relations of Homo sapiens KLRC1 in Comparative Toxicogenomics Database, through Pathway Commons
Gene-to-gene relations here were derived automatically, often by joining two papers through a shared chemical. They need not mean that one gene acts on the other.

KLRC1 has its state changed by ADIPOQ [PMID 17962382, 19081562]; AKR1C3 [PMID 17962382, 19010312, 20036328]; BMP15 [PMID 17962382, 22366471]; BMP2 [PMID 17962382, 23313114]; CGA [PMID 17962382, 19501113, 20378682, 22451503]; CGB3 [PMID 8263139, 17962382, 18191855, 19368227, 20130263, 22429990 and 2 more]; CGB5 [PMID 8263139, 17962382, 18191855, 19368227, 20130263, 22429990 and 2 more]; CGB8 [PMID 8263139, 17962382, 18191855, 19368227, 20130263, 22429990 and 2 more]; COMT [PMID 15288375, 17962382]; CYP19A1 [PMID 9435150, 16024248, 16030167, 16054388, 16569475, 17962382 and 4 more]; CYP1A1 [PMID 17962382, 31374317]; CYP2C19 [PMID 9714305, 17962382]; ESR1 [PMID 16061840, 17962382]; ESRRA [PMID 17962382, 20351196]; FGF8 [PMID 17962382]; FGF9 [PMID 17962382, 22798350]; FSHB [PMID 8263139, 17028438, 17962382, 18535249, 19081562, 19501113 and 12 more]; GDF9 [PMID 17962382, 22366471]; HSD17B1 [PMID 16054388, 17962382, 18855374]; HSD17B12 [PMID 16166196, 17280614, 17641292, 17962382]; HSD17B2 [PMID 16054388, 17962382]; HSD17B4 [PMID 16054388, 17962382]; HSD17B7 [PMID 16054388, 17962382]; IGF1 [PMID 17656051, 17962382, 19081562, 21239528, 21315524, 22798350 and 2 more]; IGF2 [PMID 17962382, 24055520].
KLRC1 has its state changed by LHB [PMID 8263139, 17962382, 19394185, 23433069]; NAMPT [PMID 17962382, 23315983]; PRL [PMID 2943108, 12650681, 17962382]; SULT1E1 [PMID 17962382]; TGFB1 [PMID 17962382, 18635743]; TNF [PMID 16030167, 17962382].
KLRC1 is affected by 17beta-estradiol [PMID 17962382]; 8-Br-cAMP [PMID 22079614]; S-(1,2-dichlorovinyl)-L-cysteine [PMID 35811015]; aflatoxin B1 [PMID 27153756]; aldehyde [PMID 25014914]; aristolochic acid A [PMID 33212167]; benzo[a]pyrene [PMID 22316170, 27901495]; copper(II) sulfate [PMID 19549813]; folic acid [PMID 22975265]; lipopolysaccharide [PMID 35811015]; pentanal [PMID 26079696]; raloxifene hydrochloride [PMID 17962382]; silicon dioxide [PMID 23806026, 25895662]; tamoxifen [PMID 17962382].
KLRC1 is in a complex with ESR1; NCOA2; NCOA3.